BRD4 (Homo sapiens): relations recorded in Comparative Toxicogenomics Database
Gene-to-gene relations here were derived automatically, often by joining two papers through a shared chemical. They need not mean that one gene acts on the other.

BRD4 changes the state of CXCL8 [PMID 26212199]; HMOX1 [PMID 24763052]; NFE2L2 [PMID 24763052]; PARP1 [PMID 29567272].
BRD4 controls expression of BRCA1 [PMID 29567272]; CXCL8 [PMID 24759736]; H2AX [PMID 29567272]; HMOX1 [PMID 24763052]; IL6 [PMID 24759736]; NFE2L2 [PMID 24763052].
BRD4 has its expression controlled by FGF2 [PMID 37664457]; NOG [PMID 27188386].
BRD4 has its state changed by AKR1C3 [PMID 21910479, 24759736]; AKR7A2 [PMID 21910479, 24759736]; ALB [PMID 11961005, 24759736]; ALOX5 [PMID 10698703, 24759736]; AOC3 [PMID 16081681, 24759736]; APP [PMID 12192006, 24276282, 24759736]; ATP7A [PMID 24759736, 29058724]; CAT [PMID 7491977, 9825118, 11297530, 11641398, 18930813, 19231354 and 7 more]; CSF2 [PMID 24759736, 37871686]; CYP1A1 [PMID 24759736, 25061110]; CYP1A2 [PMID 24759736, 25061110]; CYP2C9 [PMID 24759736, 25061110]; CYP2D6 [PMID 24759736, 25061110]; CYP2E1 [PMID 24759736, 25061110]; CYP3A4 [PMID 24759736, 25061110]; CYP4A11 [PMID 24759736, 25061110]; DCXR [PMID 24759736, 28595002]; EP300; GNAQ; GPX1 [PMID 8824885, 24759736]; HTN3 [PMID 18975018, 24759736]; IAPP [PMID 23793354, 24759736]; IFNG [PMID 24518246, 24759736]; IGF1 [PMID 22843358, 24759736]; IL13 [PMID 24518246, 24759736].
BRD4 has its state changed by IL1B [PMID 10802230, 24759736]; INS [PMID 22031853, 24759736]; MYC [PMID 25537515]; NQO1 [PMID 9343371, 15044633, 24759736]; OGA; POR [PMID 20561902, 21215309, 24759736, 25061110, 27558805, 29058724]; PRDX1 [PMID 24759736]; PRKCD [PMID 24759736, 25523949]; PRNP [PMID 17112476, 24759736]; SIRT6 [PMID 24759736, 36356655]; SLC45A4 [PMID 24759736, 29058724]; SNCA [PMID 24759736]; SOD1 [PMID 8824885, 24759736]; SOD2 [PMID 10464329, 11297530, 12538496, 16162655, 16910777, 18930813 and 5 more]; TNF [PMID 7534305, 9374527, 10802230, 12723939, 19608869, 20978231 and 1 more]; TNFSF11; VEGFA [PMID 24759736, 31162603].
BRD4 is affected by 10H-phenothiazine [PMID 26735014]; 17beta-hydroxy-5alpha-androstan-3-one [PMID 24759320]; ARV-825 [PMID 26051217]; Aflatoxin B2 alpha [PMID 30157460]; N(alpha)-methyl-L-tryptophan [PMID 31054353]; N-benzyloxycarbonyl-L-leucyl-L-leucyl-L-leucinal [PMID 23686307, 26051217]; acetylsalicylic acid [PMID 11906190]; aflatoxin B1 [PMID 30157460]; atrazine [PMID 22378314]; benzo[a]pyrene [PMID 27901495]; birabresib [PMID 26051217, 30076183, 33806232]; bisphenol A [PMID 31601247, 37567409]; bisphenol F [PMID 31601247]; cadmium atom [PMID 35301059]; caffeine [PMID 35688186]; carfilzomib [PMID 26051217]; cisplatin [PMID 27392435, 27594783]; coumarin [PMID 35688186]; cyclosporin A [PMID 25562108]; dicrotophos [PMID 28302478]; dioxygen [PMID 27292261]; dorsomorphin [PMID 27188386]; doxorubicin [PMID 29803840]; enzyme inhibitor [PMID 23301498]; folic acid [PMID 21867686].
BRD4 is affected by fulvestrant [PMID 31601247]; hydrogen peroxide [PMID 24759736]; ivermectin [PMID 32959892]; leflunomide [PMID 28988120]; methylmercury chloride [PMID 23179753, 26272509, 27188386]; paracetamol [PMID 26690555]; perfluorooctanoic acid [PMID 26879310]; pomalidomide [PMID 26051217]; ribonucleotide; sulindac [PMID 11906190]; sunitinib [PMID 31533062]; urethane [PMID 28818685]; valproic acid [PMID 23179753]; vorinostat [PMID 27188386].
BRD4 is in a complex with AR; BCL2; BCL2L1; BCL6; CA9; CCL2; CCND1; CCND2; CDK6; CDK9 [PMID 16109376, 16109377]; COL1A1; CXCL8; E2F2; ERG; EWSR1; FOSL1; FOSL2; IGH; IL2RA; IL6; IL7R; IRF8; MAL; MED1 [PMID 16109376, 16109377]; MMP9.
BRD4 is in a complex with MYC; MYCN; NFATC1; PAX5; POLR2A; POU2AF1; POU5F1; PRMT5; RAD51; RELA; RUNX2; SMARCA4; SOX2; TGFBR2; VCAM1; VEGFA.